# 5-oxopent-3-ene-1,2,5-tricarboxylate carboxy-lyase
KEGG reaction R04380

## Equation
5-Carboxy-2-oxohept-3-enedioate <=> 2-Hydroxyhepta-2,4-dienedioate + CO2

## Compounds
CO2 (C00011, CO2)
5-Carboxy-2-oxohept-3-enedioate (C04052, C8H8O7)
2-Hydroxyhepta-2,4-dienedioate (C05600, C7H8O5)

## Substrate-product pairs
5-Carboxy-2-oxohept-3-enedioate / 2-Hydroxyhepta-2,4-dienedioate (RC02669)

## Pathways
Tyrosine metabolism (map00350)
Metabolic pathways (map01100)
Microbial metabolism in diverse environments (map01120)
Degradation of aromatic compounds (map01220)

## Modules
Homoprotocatechuate degradation, homoprotocatechuate => 2-oxohept-3-enedioate (M00533)

## Enzymes
5-oxopent-3-ene-1,2,5-tricarboxylate decarboxylase (EC 4.1.1.68)

## Orthologs
5-oxopent-3-ene-1,2,5-tricarboxylate decarboxylase / 2-hydroxyhepta-2,4-diene-1,7-dioate isomerase (hpaG, K05921)
